cyclin-dependent kinase 17
KEGG ortholog K15595
Symbol: CDK17, PCTK2
EC: 2.7.11.22

Functional classification:
  KEGG Orthology (KO) > Brite Hierarchies > Protein families: metabolism > Protein kinases
  Enzymes > 2. Transferases > 2.7  Transferring phosphorus-containing groups > 2.7.11  Protein-serine/threonine kinases > 2.7.11.22  cyclin-dependent kinase
  Protein kinases > Serine/threonine kinases: CMGC group > CDK family

Genes in model organisms:
  Homo sapiens (human): CDK17
  Mus musculus (house mouse): Cdk17
  Caenorhabditis elegans (nematode): pct-1
  Rattus norvegicus (rat): Cdk17
  Danio rerio (zebrafish): cdk17

Cross-references:
  GO: 0004693

References:
  Cole AR. PCTK proteins: the forgotten brain kinases? Neurosignals 17:288-97 (2009) doi:10.1159/000231895
